EC 1.97.1.9: selenate reductase (BRENDA) (part 2 of 2)
Reaction: Selenite + H2O + acceptor = selenate + reduced acceptor

Connelly, K.R.; Stevenson, C.; Kneuper, H.; Sargent, F. Biosynthesis of selenate reductase in Salmonella enterica critical roles for the signal peptide and DmsD (2016), Microbiology, 162, 2136-2146 .
Organisms: Salmonella enterica subsp. enterica serovar Typhimurium, Salmonella enterica subsp. enterica serovar Typhimurium LT2a
Natural substrates and products: selenate + reduced acceptor -> selenite + H2O + acceptor [Salmonella enterica subsp. enterica serovar Typhimurium, Salmonella enterica subsp. enterica serovar Typhimurium LT2a]
Function: the signal peptide binding chaperone that interacts with the selenate reductase (YnfE) signal peptide is called DmsD and it is encoded within the ynfEFGH-dmsD operon. YnfE signal peptide residues L24 and A28 are important for assembly of an active selenate reductase, and DmsD V16 residue is important for signal peptide recognition and selenate reductase assembly, random mutational analysis. DmsD is a member of the TorD/DmsD/NarJ family of peptide binding proteins. Synthetic peptides containing the YnfE binding epitope can be chemically crosslinked to DmsD and signal peptide binding prevents DmsD dimerization in vitro, interaktion analysis, overview [Salmonella enterica subsp. enterica serovar Typhimurium]
Localisation: membrane (membrane-bound enzyme) [Salmonella enterica subsp. enterica serovar Typhimurium]
Variants: A28Q (site-directed mutagenesis, the mutant is devoid of selenate reductase activity and can be rescued by providing chaperon protein DmsD in excess) [Salmonella enterica subsp. enterica serovar Typhimurium]; F35Q (site-directed mutagenesis) [Salmonella enterica subsp. enterica serovar Typhimurium]; L24Q (site-directed mutagenesis, the mutant is devoid of selenate reductase activity) [Salmonella enterica subsp. enterica serovar Typhimurium]; L33Q (site-directed mutagenesis, the mutant is still able to correctly assemble selenate reductase) [Salmonella enterica subsp. enterica serovar Typhimurium]; V31Q (site-directed mutagenesis) [Salmonella enterica subsp. enterica serovar Typhimurium]
Subunits: heterotrimer (the active enzyme is predicted to comprise at least three subunits where YnfE is a molybdenum-containing catalytic subunit) [Salmonella enterica subsp. enterica serovar Typhimurium]; YnfE signal peptide residues L24 and A28 are important for assembly of an active selenate reductase [Salmonella enterica subsp. enterica serovar Typhimurium]
Cloning: gene ynfE, encoded by the ynfEFGH-dmsD operon, the YnfE protein is synthesized with an N-terminal twin-arginine signal peptide and biosynthesis of the enzyme is coordinated by a signal peptide binding chaperone called DmsD [Salmonella enterica subsp. enterica serovar Typhimurium]
Names used: YnfE [Salmonella enterica subsp. enterica serovar Typhimurium]